Organism: Leptothrix cholodnii (strain ATCC 51168 / LMG 8142 / SP-6) (Leptothrix discophora (strain SP-6))

Sub-pathway: heme O from protoheme
Step 1 of 1: Protoheme IX farnesyltransferase, gene ctaB (Lcho_3828), UniProt B1Y6Q4, EC 2.5.1.141
  heme b + (2E,6E)-farnesyl diphosphate + H2O = Fe(II)-heme o + diphosphate [RHEA:28070]
  Location: Cell inner membrane; Multi-pass membrane protein
  Function: Converts heme B (protoheme IX) to heme O by substitution of the vinyl group on carbon 2 of heme B porphyrin ring with a hydroxyethyl farnesyl side group.
  Evidence for the pathway: by sequence model

Pathway: heme O biosynthesis (porphyrin-containing compound metabolism) in Leptothrix cholodnii (strain ATCC 51168 / LMG 8142 / SP-6) (Leptothrix discophora (strain SP-6)).
